L 703606
organism not stated, Comparative Toxicogenomics Database, MeSH C076851

Interactions in context:
- L 703606 binds to and results in decreased activity of TACR1 protein (PMID 18364471)
